Triethylenemelamine
KEGG compound C07642
Also called: Trisaziridinyltriazine; 2,4,6-Tris(1-aziridinyl)-s-triazine

[Properties]
  Formula: C9H12N6
  Exact mass: 204.1123
  Mol weight: 204.23

[Pathways]
  Antineoplastics - alkylating agents (map07040)

[Cross-references]
  CAS: 51-18-3
  PubChem: 9844
  ChEBI: 27919
  J-GLOBAL: J4.112B
